glucosinolate biosynthesis from tryptophan (MetaCyc pathway; reactions matched in BKMS-react)

- tryptophan N-monooxygenase (EC 1.14.14.156) [Arabidopsis thaliana CYP79B2, CYP79B3];  (EC SPONTANEOUS): N,N-dihydroxy-L-tryptophan = (E)-indol-3-ylacetaldoxime + CO2 + H2O
   note: A heme-thiolate protein (P-450). This enzyme catalyses two successive N-hydroxylations of L-tryptophan, the first steps in the biosynthesis of the both auxin and the indole alkaloid phytoalexin camalexin. The product of the two hydroxylations, N,N-dihydroxy-L-tryptophan, is extremely labile and dehydrates spontaneously.The dehydrated product is then subject to a decarboxylation that produces the oxime. It is still not known whether the decarboxylation is spontaneous or catalysed by the enzyme. The product, (E)-indol-3-ylacetaldoxime, undergoes a spontaneous isomerization to the (Z) form.; natural substrates
   ids: MetaCyc RXN-12063; BRENDA BR49596
-  (EC SPONTANEOUS); aromatic aldoxime N-monooxygenase (EC 1.14.14.45) [Arabidopsis thaliana CYP83B1]: 1-(1H-indol-3-yl)-2-aci-nitroethane + glutathione = S-[(E)-N-hydroxy(indol-3-yl)acetimidoyl]-L-glutathione + H2O
   note: natural substrates
   ids: MetaCyc RXN-11421; BRENDA BR52038
- N-hydroxythioamide S-beta-glucosyltransferase (EC 2.4.1.195) [Arabidopsis thaliana UGT74B1]: UDP-alpha-D-glucose + (E)-2-(1H-indol-3-yl)-1-thioacetohydroximate = UDP + desulfoglucobrassicin
   note: natural substrates
   ids: KEGG R08164; MetaCyc RXN-1442; BRENDA BR52366
- aromatic desulfoglucosinolate sulfotransferase (EC 2.8.2.24) [Arabidopsis thaliana SOT16]; aliphatic desulfoglucosinolate sulfotransferase (EC 2.8.2.38) [Arabidopsis thaliana SOT17, SOT18]: 3'-phosphoadenylyl sulfate + desulfo-indol-3-yl-methyl glucosinolate = adenosine-3',5'-bisphosphate + indol-3-yl-methyl glucosinolate
   note: natural substrates
   ids: KEGG R08167; MetaCyc RXN-1443; BRENDA BR52177,BS407937
-  (EC 4.4.1); cysteine-S-conjugate beta-lyase (EC 4.4.1.13) [Homo sapiens KYAT1, KYAT3; Mus musculus Kyat1, Kyat3; Saccharomyces cerevisiae S288C IRC7, STR3; Escherichia coli K-12 malY, metC; Arabidopsis thaliana At3g57050; Bacillus subtilis subsp. subtilis str. 168 patB, metC]: S-(Indolylmethylthiohydroximoyl)-L-cysteine + H2O <=> Indolylmethylthiohydroximate + Pyruvate + Ammonia
   note: natural substrates
   ids: KEGG R08170; MetaCyc RXN-19586
- no enzyme assigned: (E)-(indol-3-yl)acetaldehyde oxime + reduced [NADPH-hemoprotein reductase] + dioxygen = 1-(1H-indol-3-yl)-2-aci-nitroethane + oxidized [NADPH-hemoprotein reductase] + H2O
   note: natural substrates, generic, protein
   ids: MetaCyc RXN-11413
- no enzyme assigned: L-tryptophan + dioxygen + reduced [NADPH-hemoprotein reductase] = N2-hydroxy-L-tryptophan + oxidized [NADPH-hemoprotein reductase] + H2O + H+
   note: natural substrates, generic, protein
   ids: MetaCyc RXN-12061
-  (EC SPONTANEOUS): N2-hydroxy-L-tryptophan + dioxygen + reduced [NADPH-hemoprotein reductase] = N2,N2-dihydroxy-L-tryptophan + oxidized [NADPH-hemoprotein reductase] + H2O
   note: A heme-thiolate protein (P-450). This enzyme catalyses two successive N-hydroxylations of L-tryptophan, the first steps in the biosynthesis of the both auxin and the indole alkaloid phytoalexin camalexin. The product of the two hydroxylations, N,N-dihydroxy-L-tryptophan, is extremely labile and dehydrates spontaneously.The dehydrated product is then subject to a decarboxylation that produces the oxime. It is still not known whether the decarboxylation is spontaneous or catalysed by the enzyme. The product, (E)-indol-3-ylacetaldoxime, undergoes a spontaneous isomerization to the (Z) form.; natural substrates, generic, protein
   ids: MetaCyc RXN-12062
-  (EC 1.14.14): glucobrassicin + dioxygen + reduced [NADPH-hemoprotein reductase] = 1-hydroxyglucobrassicin + oxidized [NADPH-hemoprotein reductase] + H2O
   note: This is an unbalanced reaction found in |CITS: [Grubb03]|.; natural substrates, generic, protein
   ids: MetaCyc RXN-18166
-  (EC 1.14.13.M51): glucobrassicin + dioxygen + reduced [NADPH-hemoprotein reductase] = 4-hydroxyglucobrassicin + oxidized [NADPH-hemoprotein reductase] + H2O
   note: This is an unbalanced reaction found in |CITS: [Grubb03]|.; natural substrates, generic, protein
   ids: MetaCyc RXN-2162
- glucosinolate gamma-glutamyl hydrolase (EC 3.4.19.16) [Arabidopsis thaliana GGP1, GGP2, GGP3]: (Z)-1-(glutathion-S-yl)-N-hydroxy-2-(1H-indol-3-yl)ethan-1-imine + H2O = (Z)-1-(L-cysteinylglycin-S-yl)-N-hydroxy-2-(1H-indol-3-yl)ethan-1-imine + L-glutamate
   note: natural substrates
   ids: MetaCyc RXN-11429
-  (EC 2.1.1): S-adenosyl-L-methionine + 1-hydroxyglucobrassicin = neoglucobrassicin + S-adenosyl-L-homocysteine + H+
   note: This reaction is unbalanced. It is a proposed reaction found in |CITS: [Grubb03]|.; natural substrates
   ids: MetaCyc RXN-2161
-  (EC 2.1.1): S-adenosyl-L-methionine + 4-hydroxyglucobrassicin = 4-methoxyglucobrassicin + S-adenosyl-L-homocysteine + H+
   note: This is an unbalanced reaction found in |CITS: [Grubb03]|.; natural substrates
   ids: MetaCyc RXN-2163
-  (EC 4.4.1.M2): (Z)-1-(L-cysteinylglycin-S-yl)-N-hydroxy-2-(1H-indol-3-yl)ethan-1-imine + H2O = H+ + (Z)-2-(1H-indol-3-yl)-1-thioacetohydroximate + L-seryl-glycine
   note: hypothetical reaction involving a C-S lyase. Co-product was not defined.; natural substrates
   ids: MetaCyc RXN-11437
- cysteinylglycine-S-conjugate dipeptidase (EC 3.4.13.23) [Homo sapiens LAP3; Mus musculus Lap3]: (Z)-1-(L-cysteinylglycin-S-yl)-N-hydroxy-2-(1H-indol-3-yl)ethan-1-imine + H2O = (Z)-1-(L-cystein-S-yl)-N-hydroxy-2-(1H-indol-3-yl)ethan-1-imine + glycine
   note: natural substrates
   ids: MetaCyc RXN-19594
Gene names in square brackets are Swiss-Prot proteins with that EC number.